MNXR153242: Cobalt precorrin 6b methyltransferase

Reaction: S-adenosyl-L-homocysteine + Co-precorrin-7 = S-adenosyl-L-methionine + precorrin-6B
Not balanced or not checked.
Compounds:
- S-adenosyl-L-homocysteine (MNXM1102167; chebi:57856), C14H20N6O5S, charge 0, SMILES NC1=NC=NC2=C1N=CN2[C@@H]1O[C@H](CSCC[C@H]([NH3+])C(=O)[O-])[C@@H](O)[C@H]1O
- Co-precorrin-7 (MNXM47444; chebi:70791), C44H50CoN4O14, charge -6, SMILES CC1=C(CCC(=O)[O-])C2=[N+]3[C@@]1(C)CC1=C(CCC(=O)[O-])[C@](C)(CC(=O)[O-])C4=[N+]1[Co-2]31N3C(=C4)[C@@H](CCC(=O)[O-])[C@](C)(CC(=O)[O-])[C@]3(C)[C@H]3[C@H](CC(=O)[O-])[C@@](C)(CCC(=O)[O-])C(=[N+]31)C2C
- S-adenosyl-L-methionine (MNXM1363767; chebi:59789), C15H23N6O5S, charge 1, SMILES C[S+](CC[C@H]([NH3+])C(=O)[O-])C[C@H]1O[C@@H](N2C=NC3=C2N=CN=C3N)[C@H](O)[C@@H]1O
- precorrin-6B (MNXM729283; chebi:58532), C44H50N4O16, charge -6, SMILES C[C@@]1(CC(=O)[O-])C2=NC(=C1CCC(=O)[O-])C[C@]1(C)[NH2+]/C(=C\C3=N[C@H]([C@H](CC(=O)[O-])[C@@]3(C)CCC(=O)[O-])[C@]3(C)[NH2+]/C(=C\2)[C@@H](CCC(=O)[O-])[C@]3(C)CC(=O)[O-])C(CCC(=O)[O-])=C1CC(=O)[O-]

The same reaction in each source database:
- BiGG CODSCL6BMT (Cobalt precorrin 6b methyltransferase): S-Adenosyl-L-homocysteine + H+ + Cobalt-precorrin-7 = S-Adenosyl-L-methionine + Cobalt-dihydro-precorrin 6
